2-keto-L-gulonate biosynthesis

Source: MetaCyc pathway diagram

Processes:
1. D-sorbitol + A => keto-L-sorbose + A(H2)
   catalysed by: D-sorbitol dehydrogenase (SldA, SldB)
2. A + keto-L-sorbose => A(H2) + L-sorbosone
   catalysed by: L-sorbose dehydrogenase, FAD dependent [plasma membrane] (needs or is activated by Co2+ [plasma membrane], FAD [plasma membrane], Fe3+ [plasma membrane]) (inhibited by quinine [plasma membrane], Cu2+ [plasma membrane], iodoacetate [plasma membrane]); L-sorbose dehydrogenase / L-sorbosone dehydrogenase (L-sorbose/L-sorbosone dehydrogenase 64.5 kD subunit, L-sorbose/L-sorbosone dehydrogenase 62.5 kD subunit)
3. L-sorbosone => L-sorbosone 2,6-lactone
4. L-sorbosone 2,6-lactone + A + H2O => 2-keto-L-gulonate + A(H2) + H+
   catalysed by: L-sorbose dehydrogenase / L-sorbosone dehydrogenase (L-sorbose/L-sorbosone dehydrogenase 64.5 kD subunit, L-sorbose/L-sorbosone dehydrogenase 62.5 kD subunit) (needs or is activated by pyrroloquinoline quinone) (inhibited by Cu2+, Mn2+, hydroxylamine, Fe2+, Fe3+, iodoacetate, Ni2+, N-ethylmaleimide, Co2+, EGTA, Zn2+, EDTA); L-sorbosone dehydrogenase (needs or is activated by Mg2+, Fe2+) (inhibited by N-ethylmaleimide, Cu2+)

Identifier: PWY-5782
